cholesterol (Homo sapiens): relations recorded in Recon X
Pathway Commons derived these pairs by rule from the database's reactions. Any PMIDs belong to those reactions, and may not test the pair.

cholesterol is produced from 20-hydroxycholesterol [PMID 1525048]; cholesta-5,7-dien-3beta-ol [PMID 9465114, 14404284, 15670717, 26114596]; cholesterol sulfate [PMID 1606923, 10049998]; cholesteryl ester [PMID 2066663, 2318975, 7240206, 7350913, 11514232, 15265857 and 6 more]; cholesteryl linoleate [PMID 8112342, 11230747]; cholesteryl oleate [PMID 8112342, 11230747]; cholesteryl palmitate [PMID 8112342, 11230747]; desmosterol [PMID 6833883, 11111101, 11519011, 17015489, 17984220, 18216769 and 2 more].
cholesterol is used to produce (24S)-24-hydroxycholesterol [PMID 10377398, 11969205, 14640697]; 20-hydroxycholesterol [PMID 1525048]; 25-hydroxycholesterol [PMID 9852097]; 26-hydroxycholesterol [PMID 1708392, 10428977]; 4-methylpentanal [PMID 16232916]; adenosine 3',5'-bismonophosphate(4-) [PMID 9799594, 11416019, 12145317, 12730293]; cholesterol sulfate [PMID 1606923, 9799594, 10049998, 12145317]; cholesteryl ester [PMID 4335615, 4340992, 8049197, 8407899, 9756920, 9829992 and 7 more]; cholesteryl linoleate [PMID 2760547, 7822296, 9242919]; cholesteryl oleate [PMID 2760547, 7822296, 9242919]; cholesteryl palmitate [PMID 2760547, 7822296, 9242919]; coenzyme A(4-) [PMID 2760547, 7822296, 8049197, 8407899, 9242919, 9756920 and 5 more]; desmosterol [PMID 11111101]; lysophosphatidylcholine [PMID 11435418, 11966470]; pregnenolone [PMID 16232916].
cholesterol reacts with (E)-hexadec-2-enoyl-CoA(4-) [PMID 2760547, 7822296, 9242919]; 1,2-diacyl-sn-glycero-3-phosphocholine(1+) [PMID 11435418, 11966470]; 3'-phosphonato-5'-adenylyl sulfate(4-) [PMID 9799594, 11416019, 12145317, 12730293]; arachidonoyl-CoA(4-) [PMID 2760547, 7822296, 9242919]; gamma-linolenoyl-CoA(4-) [PMID 2760547, 7822296, 9242919]; palmitoyl-CoA(4-) [PMID 2760547, 7822296, 9242919]; stearoyl-CoA(4-) [PMID 2760547, 7822296, 9242919]; sulfate [PMID 1606923, 10049998].